Curated chemical-gene interactions, Comparative Toxicogenomics Database
Organism: Bos taurus

Interactions in context:
- the compound inhibits the reaction [ANFT binds to ALB protein] (PMID 2121382)

Compound: Aminopyrine (MeSH D000632)
